Compound: Urate
KEGG compound C00366
Also called: Uric acid

Properties
- Formula: C5H4N4O3
- Exact mass: 168.0283
- Mol weight: 168.11

Reactions
- Xanthine + NAD+ + H2O <=> Urate + NADH + H+ (R02103, EC 1.17.1.4)
- Urate + Oxygen + H2O <=> 5-Hydroxyisourate + Hydrogen peroxide (R02106, EC 1.7.3.3)
- Xanthine + H2O + Oxygen <=> Urate + Hydrogen peroxide (R02107, EC 1.17.3.2)
- Urate-3-ribonucleoside + Orthophosphate <=> Urate + alpha-D-Ribose 1-phosphate (R02646, EC 2.4.2.16)
- Urate + NADH + H+ + Oxygen <=> 5-Hydroxyisourate + NAD+ + H2O (R09514, EC 1.14.13.113)
- 8-Oxoguanine + H2O <=> Urate + Ammonia (R09876, EC 3.5.4.32)
- Xanthine + 2-Oxoglutarate + Oxygen <=> Urate + Succinate + CO2 (R10920, EC 1.14.11.48)

Pathways
- Purine metabolism (map00230)
- Metabolic pathways (map01100)
- Microbial metabolism in diverse environments (map01120)
- Bile secretion (map04976)

Modules
- Purine degradation, xanthine => urea (M00546)
- Adenine ribonucleotide degradation, AMP => Urate (M00958)
- Guanine ribonucleotide degradation, GMP => Urate (M00959)

Networks
- Molybdenum cofactor biosynthesis (nt06025)
- Purine salvage pathway (nt06027)

Cross-references
- CAS: 69-93-2
- PubChem: 3657
- ChEBI: 17775
- KNApSAcK: C00007301
- PDB-CCD: 8HX[PDBj] URC[PDBj]
- J-GLOBAL: J2.372H
